Reaction: reduced [NADPH--hemoprotein reductase] + (-)-tabersonine + O2 = oxidized [NADPH--hemoprotein reductase] + (3R)-1,2-didehydro-3-hydroxy-2,3-dihydrotabersonine + H2O
Not balanced or not checked.
Compounds:
- reduced [NADPH--hemoprotein reductase] (MNXM1090405; rheaG:11964)
- (-)-tabersonine (MNXM728250; chebi:57893), C21H25N2O2, charge 1, SMILES CC[C@]12C=CC[NH+]3CC[C@@]4(C5=CC=CC=C5NC4=C(C(=O)OC)C1)[C@@H]32
- O2 (MNXM735438; chebi:15379), O2, charge 0, SMILES O=O
- oxidized [NADPH--hemoprotein reductase] (MNXM1090406; rheaG:11965)
- (3R)-1,2-didehydro-3-hydroxy-2,3-dihydrotabersonine (MNXM745516; chebi:138462), C21H25N2O3, charge 1, SMILES CC[C@]12C=CC[NH+]3CC[C@]4(C(=NC5=C4C=CC=C5)[C@@](O)(C(=O)OC)C1)[C@@H]32
- H2O (WATER; mnx:WATER), H2O, charge 0, SMILES [H]O[H]

The same reaction in each source database:
- Rhea: (-)-tabersonine + reduced [NADPH--hemoprotein reductase] + O2 = (3R)-1,2-didehydro-3-hydroxy-2,3-dihydrotabersonine + oxidized [NADPH--hemoprotein reductase] + H2O + H(+)

Names: tabersonine 3-oxygenase
EC numbers: 1.14.14.50 (tabersonine 3-oxygenase)
Source identifiers: Rhea 55024
MetaNetX MNXR170410
